Intestinal Wnt in the transition from physiology to oncology
Intestinal Wnt in the transition from physiology to oncology. Julia Swoboda, et al. World J Clin Oncol. 2022 Mar 24;13(3):168-185. PMC8966512, F2

Small intestinal crypt of Lieberkühn with signaling pathway gradients. On the left sight histology of a small intestinal crypt (400 × Hematoxylin eosin) and on the right a schematic drawing of a small intestinal crypt with intestinal stem cells (green), Paneth cells (red), goblet cells (light blue), tuft cell (blue) and neuroendocrine cell (yellow). BMP: Bone morphogenetic protein.
